A drug

[Properties]
  Formula: C25H28N2O5S
  Exact mass: 468.1719
  Mol weight: 468.57

[Efficacy]
  Prostaglandin E2 receptor agonist

[Targets]
  PTGER2

This drug is Evatanepag (USAN/INN).
KEGG drug D09613

[Classification]
  Target-based classification of drugs > G Protein-coupled receptors > Rhodopsin family > Prostaglandin > PTGER2

[Comment]
  Non-prostanoid prostaglandin receptor agonist
  Treatment of fracture
  Chemical structure group: DG01894

[Cross-references]
  CAS: 223488-57-1
  PubChem: 124490353
  PDB-CCD: GM9[PDBj]
  LigandBox: D09613
